iCstrKCNa01FB23 (BioModels MODEL2304270005): Reactions with no subsystem (part 4 of 6)
Organism: Corynebacterium striatum
890 reactions and 406 genes.

- AMP + ITP <-> ADP + IDP in the cytosol. Adentylate kinase (ITP), encoded by WP_086892064.
- ADP [cytosol] + Phosphate [cytosol] + 4 H+ [periplasm] -> ATP [cytosol] + 3 H+ [cytosol] + H2O [cytosol]. ATP synthase (four protons for one ATP) (periplasm) (EC 3.6.3.14), encoded by WP_049146401 or WP_086891564.
- Beta-Alanine [extracellular space] + H+ [extracellular space] -> Beta-Alanine [cytosol] + H+ [cytosol]. Beta Alanine transport in via proton symport, encoded by WP_086891638.
- Bimane [cytosol] <-> Bimane [extracellular space]. BMNt, no gene assigned.
- H2O + Adenosine 3',5'-bisphosphate -> AMP + Phosphate in the cytosol. 3',5'-bisphosphate nucleotidase (EC 3.1.3.7), encoded by WP_086891773.
- Butyrate (n-C4:0) [periplasm] + H+ [periplasm] <-> Butyrate (n-C4:0) [cytosol] + H+ [cytosol]. Butyrate transport via proton symport, reversible (periplasm), encoded by WP_086891780.
- Butyrate (n-C4:0) [periplasm] + Sodium [periplasm] -> Butyrate (n-C4:0) [cytosol] + Sodium [cytosol]. Butyrate transport via sodium symport (periplasm), encoded by WP_086891780.
- Acetoacetyl-ACP + 29 H+ + 3 Malonyl-[acyl-carrier protein] + 8 NADPH -> 3 Acyl carrier protein + 3 CO2 + Decanoyl-ACP (n-C10:0ACP) + 4 H2O + 8 NADP+ in the cytosol. Fatty acid biosynthesis (n-C10:0), encoded by WP_086890866.
- Decanoyl-ACP (n-C10:0ACP) + 2 H+ + Malonyl-[acyl-carrier protein] + 2 NADPH -> Acyl carrier protein + CO2 + Dodecanoyl-ACP (n-C12:0ACP) + H2O + 2 NADP+ in the cytosol. Fatty acid biosynthesis (n-C12:0), encoded by WP_086890866.
- 1-dodecanoyl-sn-glycerol 3-phosphate + Dodecanoyl-ACP (n-C12:0ACP) + H+ -> Acyl carrier protein + 1,2-didodecanoyl-sn-glycerol 3-phosphate in the cytosol. 1-tetradecanoyl-sn-glycerol 3-phosphate O-acyltransferase (n-C12:0) (EC 2.3.1.51), no gene assigned.
- CTP + 1,2-didodecanoyl-sn-glycerol 3-phosphate -> CDP-1,2-didodecanoylglycerol + Diphosphate in the cytosol. CDP-diacylglycerol synthetase (n-C12:0) (EC 2.7.7.41), encoded by WP_086891179.
- CDP-1,2-didodecanoylglycerol + Glycerol 3-phosphate -> CMP + Phosphatidylglycerophosphate (didodecanoyl, n-C12:0) in the cytosol. Phosphatidylglycerol synthase (n-C12:0) (EC 2.7.8.5), no gene assigned.
- H2O + Phosphatidylglycerophosphate (didodecanoyl, n-C12:0) -> Phosphatidylglycerol (didodecanoyl, n-C12:0) + Phosphate + H+ in the cytosol. Phosphatidylglycerol phosphate phosphatase (n-C14:0) (EC 3.1.3.27), no gene assigned.
- ATP [cytosol] + H2O [cytosol] + Phosphatidylglycerol (didodecanoyl, n-C12:0) [cytosol] -> ADP [cytosol] + H+ [cytosol] + Phosphate [cytosol] + Phosphatidylglycerol (didodecanoyl, n-C12:0) [periplasm]. Phosphatidylglycerol transport via ABC system (n-C12:0, periplasm), encoded by WP_086892333.
- CDP-1,2-didodecanoylglycerol + L-Serine -> CMP + 2 H+ + Phosphatidylserine (didodecanoyl, n-C12:0) in the cytosol. Phosphatidylserine syntase (n-C12:0) (EC 2.7.8.8), no gene assigned.
- 2 H+ + Phosphatidylserine (didodecanoyl, n-C12:0) -> CO2 + Phosphatidylethanolamine (didodecanoyl, n-C12:0) in the cytosol. Phosphatidylserine decarboxylase (n-C12:0) (EC 4.1.1.65), no gene assigned.
- ATP [cytosol] + H2O [cytosol] + Phosphatidylethanolamine (didodecanoyl, n-C12:0) [cytosol] -> ADP [cytosol] + H+ [cytosol] + Phosphate [cytosol] + Phosphatidylethanolamine (didodecanoyl, n-C12:0) [periplasm]. Phosphatidylethanolamine transport via ABC system (n-C12:0, periplasm), encoded by WP_086890921 or WP_086892333.
- H2O + Phosphatidylethanolamine (didodecanoyl, n-C12:0) -> 2-Acyl-sn-glycero-3-phosphoethanolamine (n-C12:0) + Dodecanoate (n-C12:0) + H+ in the periplasm. Phospholipase A1 (phosphatidylethanolamine, n-C12:0) (periplasm), no gene assigned.
- 2-Acyl-sn-glycero-3-phosphoethanolamine (n-C12:0) [periplasm] -> 2-Acyl-sn-glycero-3-phosphoethanolamine (n-C12:0) [cytosol]. 2-Acyl-sn-glycero-3-phosphoethanolamine (n-C12:0) transporter via facilitated diffusion (periplasm), no gene assigned.
- 2-Acyl-sn-glycero-3-phosphoethanolamine (n-C12:0) + H2O -> Dodecanoate (n-C12:0) + Sn-Glycero-3-phosphoethanolamine + H+ in the cytosol. Lysophospholipase L2 (2-acylglycerophosphoethanolamine, n-C12:0), no gene assigned.
- Dodecanoyl-ACP (n-C12:0ACP) + 581 H+ + Malonyl-[acyl-carrier protein] + 2 NADPH -> Acyl carrier protein + CO2 + H2O + Myristoyl-ACP (n-C14:0ACP) + 2 NADP+ in the cytosol. Fatty acid biosynthesis (n-C14:0), encoded by WP_086890866.
- Malonyl-[acyl-carrier protein] + Myristoyl-ACP (n-C14:0ACP) + 2 NADPH -> Acyl carrier protein + CO2 + H2O + 2 NADP+ + Palmitoyl-ACP (n-C16:0ACP) + 578 H+ in the cytosol. Fatty acid biosynthesis (n-C16:0), encoded by WP_086890866.
- 1-hexadecanoyl-sn-glycerol 3-phosphate + Palmitoyl-ACP (n-C16:0ACP) + H+ -> Acyl carrier protein + 1,2-dihexadecanoyl-sn-glycerol 3-phosphate in the cytosol. 1-hexadecanoyl-sn-glycerol 3-phosphate O-acyltransferase (n-C16:0) (EC 2.3.1.51), encoded by WP_086891044.
- H2O + Palmitoyl-ACP (n-C16:0ACP) -> Acyl carrier protein + Hexadecanoate (n-C16:0) in the cytosol. Fatty-acyl-ACP hydrolase (EC 3.1.2.14), encoded by WP_086890757.
- 2 H+ + Malonyl-[acyl-carrier protein] + 2 NADPH + Palmitoyl-ACP (n-C16:0ACP) -> Acyl carrier protein + CO2 + H2O + 2 NADP+ + Octadecanoyl-ACP (n-C18:0ACP) in the cytosol. Fatty acid biosynthesis (n-C18:0), encoded by WP_086890866.
- 1-octadecanoyl-sn-glycerol 3-phosphate + Octadecanoyl-ACP (n-C18:0ACP) + H+ -> Acyl carrier protein + 1,2-dioctadecanoyl-sn-glycerol 3-phosphate in the cytosol. 1-octadecanoyl-sn-glycerol 3-phosphate O-acyltransferase (n-C18:0) (EC 2.3.1.51), no gene assigned.
- Glycerol 3-phosphate + Octadecanoyl-ACP (n-C18:0ACP) + H+ -> 1-octadecanoyl-sn-glycerol 3-phosphate + Acyl carrier protein in the cytosol. Glycerol-3-phosphate acyltransferase (C18:0) (EC 2.3.1.15), no gene assigned.
- H+ + Malonyl-[acyl-carrier protein] + NADPH + Palmitoyl-ACP (n-C16:0ACP) -> Acyl carrier protein + CO2 + H2O + NADP+ + Cis-octadec-11-enoyl-[acyl-carrier protein] (n-C18:1) in the cytosol. Fatty acid biosynthesis (n-C18:1), encoded by WP_086890866.
- 2 H+ + Cis-octadec-11-enoyl-[acyl-carrier protein] (n-C18:1) + Phosphate -> Acyl carrier protein + Octadecanoyl-phosphate (n-C18:1) in the cytosol. Acyl-(acyl carrier protein):phosphate acyltransferase (C18:1), no gene assigned.
- H2O + Octadecanoyl-phosphate (n-C18:1) -> 2 H+ + Octadecenoate (n-C18:1) + Phosphate in the cytosol. Acylphosphatase (C18:1), encoded by WP_086891120.
- Glycerol 3-phosphate + Palmitoyl-ACP (n-C16:0ACP) + H+ -> 1-hexadecanoyl-sn-glycerol 3-phosphate + Acyl carrier protein in the cytosol. Glycerol-3-phosphate acyltransferase (C16:0) (EC 2.3.1.15), no gene assigned.
- Malonyl-[acyl-carrier protein] + Myristoyl-ACP (n-C14:0ACP) + NADPH -> Acyl carrier protein + CO2 + H2O + Cis-hexadec-9-enoyl-[acyl-carrier protein] (n-C16:1) + NADP+ + 579 H+ in the cytosol. Fatty acid biosynthesis (n-C16:1), encoded by WP_086890866.
- H2O + Cis-hexadec-9-enoyl-[acyl-carrier protein] (n-C16:1) -> Acyl carrier protein + Hexadecenoate (n-C16:1) in the cytosol. Fatty-acyl-ACP hydrolase (EC 3.1.2.14), encoded by WP_086890757.
- Dodecanoyl-ACP (n-C12:0ACP) + Malonyl-[acyl-carrier protein] + NADPH -> Acyl carrier protein + CO2 + H2O + NADP+ + Cis-tetradec-7-enoyl-[acyl-carrier protein] (n-C14:1) in the cytosol. Fatty acid biosynthesis (n-C14:1), encoded by WP_086890866.
- 1-tetradec-7-enoyl-sn-glycerol 3-phosphate + Cis-tetradec-7-enoyl-[acyl-carrier protein] (n-C14:1) + H+ -> Acyl carrier protein + 1,2-ditetradec-7-enoyl-sn-glycerol 3-phosphate in the cytosol. 1-tetradec-7-enoyl-sn-glycerol 3-phosphate O-acyltransferase (n-C14:1) (EC 2.3.1.51), no gene assigned.
- CTP + 1,2-ditetradec-7-enoyl-sn-glycerol 3-phosphate -> CDP-1,2-ditetradec-7-enoylglycerol + Diphosphate in the cytosol. CDP-diacylglycerol synthetase (n-C14:1) (EC 2.7.7.41), no gene assigned.
- CDP-1,2-ditetradec-7-enoylglycerol + H2O -> CMP + H+ + 1,2-ditetradec-7-enoyl-sn-glycerol 3-phosphate in the cytosol. CDP-Diacylglycerol pyrophostatase (n-C14:1) (EC 3.6.1.26), no gene assigned.
- ATP [cytosol] + H2O [cytosol] + 1,2-ditetradec-7-enoyl-sn-glycerol 3-phosphate [cytosol] -> ADP [cytosol] + H+ [cytosol] + Phosphate [cytosol] + 1,2-ditetradec-7-enoyl-sn-glycerol 3-phosphate [periplasm]. Phosphatidate transport via ABC system (n-C14:1, periplasm), encoded by WP_086892333.
- CDP-1,2-ditetradec-7-enoylglycerol + Glycerol 3-phosphate -> CMP + H+ + Phosphatidylglycerophosphate (ditetradec-7-enoyl, n-C14:1) in the cytosol. Phosphatidylglycerol synthase (n-C14:1), no gene assigned.
- ATP [cytosol] + H2O [cytosol] + Phosphatidylglycerophosphate (ditetradec-7-enoyl, n-C14:1) [cytosol] -> ADP [cytosol] + H+ [cytosol] + Phosphate [cytosol] + Phosphatidylglycerophosphate (ditetradec-7-enoyl, n-C14:1) [periplasm]. Phosphatidylglycerophosphate transport via ABC system (n-C14:1, periplasm), encoded by WP_086892333.
- H2O + Phosphatidylglycerophosphate (ditetradec-7-enoyl, n-C14:1) -> Phosphatidylglycerol (ditetradec-7-enoyl, n-C14:1) + Phosphate in the periplasm. Phosphatidylglycerol phosphate phosphatase (periplasm, n-C14:1), no gene assigned.
- H2O + Cis-tetradec-7-enoyl-[acyl-carrier protein] (n-C14:1) -> Acyl carrier protein + Tetradecenoate (n-C14:1) in the cytosol. Fatty-acyl-ACP hydrolase (EC 3.1.2.14), encoded by WP_086890757.
- Glycerol 3-phosphate + Cis-tetradec-7-enoyl-[acyl-carrier protein] (n-C14:1) + 2 H+ -> 1-tetradec-7-enoyl-sn-glycerol 3-phosphate + Acyl carrier protein in the cytosol. Glycerol-3-phosphate acyltransferase (C14:1) (EC 2.3.1.15), no gene assigned.
- Dodecanoyl-ACP (n-C12:0ACP) + Glycerol 3-phosphate -> 1-dodecanoyl-sn-glycerol 3-phosphate + Acyl carrier protein in the cytosol. Glycerol-3-phosphate acyltransferase (C12:0) (EC 2.3.1.15), no gene assigned.
- Dodecanoyl-ACP (n-C12:0ACP) + Malonyl-[acyl-carrier protein] + NADPH -> (R)-3-Hydroxytetradecanoyl-[acyl-carrier protein] + Acyl carrier protein + CO2 + NADP+ in the cytosol. 3-hydroxy-myristoyl-ACP synthesis, encoded by WP_086890866.
- Catechol [extracellular space] <-> Catechol [periplasm]. Catechol transport via diffusion  extracellular to periplasm, no gene assigned.
- Catechol [periplasm] <-> Catechol [cytosol]. Catechol transport via diffusion   periplasm, no gene assigned.
- H+ + NADH + CDP-4-dehydro-6-deoxy-D-glucose -> H2O + NAD+ + CDP-4-dehydro-3-6-dideoxy-D-glucose in the cytosol. CDP 4 dehydro 6 deoxyglucose reductase, no gene assigned.
- H+ + NADH + CDP-4-dehydro-3-6-dideoxy-D-glucose -> NAD+ + CDP-abequose in the cytosol. CDP abequose synthase, no gene assigned.
- Cys-Gly [extracellular space] <-> Cys-Gly [periplasm]. L-Cysteinylglycine transport via diffusion (extracellular to periplasm), no gene assigned.
- ATP [cytosol] + H2O [cytosol] + Cys-Gly [periplasm] -> ADP [cytosol] + Cys-Gly [cytosol] + H+ [cytosol] + Phosphate [cytosol]. L-Cysteinylglycine (Cys-Gly) transport via ABC system (periplasm), encoded by WP_086890916.
- ATP [cytosol] + H2O [cytosol] + Choline [extracellular space] -> ADP [cytosol] + Choline [cytosol] + H+ [cytosol] + Phosphate [cytosol]. Choline transport via ABC system, encoded by WP_086890644 or WP_086891420 or WP_086891433 or (WP_086890644 and WP_086890645 and WP_086890646 and WP_086890647).
- Choline [extracellular space] + H+ [extracellular space] <-> Choline [cytosol] + H+ [cytosol]. Choline transport via proton symport, encoded by WP_086890373.
- Choline [extracellular space] <-> Choline [periplasm]. Choline transport via diffusion (extracellular to periplasm), no gene assigned.
- ATP [cytosol] + H2O [cytosol] + Choline [periplasm] -> ADP [cytosol] + Choline [cytosol] + H+ [cytosol] + Phosphate [cytosol]. Choline transport via ABC system (periplasm), encoded by WP_086891257 or WP_086891433.
- Choline [periplasm] + H+ [periplasm] -> Choline [cytosol] + H+ [cytosol]. Choline transport via proton symport (periplasm), encoded by WP_086890373.
- Calcium [extracellular space] + Citrate [extracellular space] + H+ [extracellular space] -> Calcium [cytosol] + Citrate [cytosol] + H+ [cytosol]. Citrate transport in via Ca complex, no gene assigned.
- H+ [cytosol] + 2 Chloride [extracellular space] <-> 2 Chloride [cytosol] + H+ [extracellular space]. Chloride transport via proton antiport (2:1) (periplasm), no gene assigned.
- CMP [extracellular space] + H+ [extracellular space] <-> CMP [cytosol] + H+ [cytosol]. CMP transport inout via proton symport, no gene assigned.
- CO2 [extracellular space] <-> CO2 [cytosol]. CO2 transporter via diffusion, spontaneous (no gene).
- CO2 [periplasm] <-> CO2 [cytosol]. CO2 transporter via diffusion (periplasm), spontaneous (no gene).
- Cytosine + H+ + H2O -> Ammonium + Uracil in the cytosol. Cytosine deaminase (EC 3.5.4.1), encoded by WP_086892508.
- Cu+ [extracellular space] <-> Cu+ [periplasm]. Copper (Cu+1) transport via diffusion (extracellular to periplasm), no gene assigned.
- 4 Cu+ + 4 H+ + O2 -> 4 Cu2+ + 2 H2O in the periplasm. Cuprous Oxidase (Cu+1) (EC 1.16.3.-), encoded by WP_086891706.
- L-Cystathionine + H2O -> L-Homocysteine + Ammonium + Pyruvate in the cytosol. Cystathionine b-lyase (EC 4.4.1.8), encoded by WP_086890920 or WP_086891999.
- L-Homocysteine + S-Methyl-L-methionine -> H+ + 2 L-Methionine in the cytosol. Homocysteine Methyltransferase (EC 2.1.1.10), encoded by WP_086891913.
- 2 H+ [cytosol] + 0.5 O2 [cytosol] + Ubiquinol-8 [cytosol] -> H2O [cytosol] + Ubiquinone-8 [cytosol] + 2 H+ [extracellular space]. Cytochrome oxidase bd (ubiquinol-8: 2 protons), encoded by WP_086892128.
- Cytidine + H+ + H2O -> Ammonium + Uridine in the cytosol. Cytidine deaminase (EC 3.5.4.5), encoded by WP_086891819 or WP_086892241.
- D-Alanine [extracellular space] + H+ [extracellular space] <-> D-Alanine [cytosol] + H+ [cytosol]. D-alanine transport via proton symport, encoded by WP_086890785 or WP_086890826 or WP_086891119.
- D-Alanine + FAD + H2O -> FADH2 + Ammonium + Pyruvate in the cytosol. D-Amino acid dehydrogenase (EC 1.4.99.1), encoded by WP_086892394.
- Decanoate (n-C10:0) [extracellular space] <-> Decanoate (n-C10:0) [periplasm]. Decanoate transport via diffusion (extracellular to periplasm), no gene assigned.
- ATP [cytosol] + CoA [cytosol] + Decanoate (n-C10:0) [periplasm] + H+ [periplasm] -> AMP [cytosol] + Decanoyl-CoA (n-C10:0CoA) [cytosol] + H+ [cytosol] + Diphosphate [cytosol]. Fatty-acid-CoA ligase (decanoate transport via vectoral Co-A coupling), encoded by WP_086891565 or WP_086892149 or WP_086892152 or WP_086892198.
- Decanoyl-CoA (n-C10:0CoA) + H2O -> CoA + Decanoate (n-C10:0) + H+ in the cytosol. Fatty-acid-CoA thioesterase (decanoate) (EC 3.1.2.2), no gene assigned.
- DCTP + H+ + H2O -> DUTP + Ammonium in the cytosol. DCTP deaminase (EC 3.5.4.13), encoded by WP_005529683.
- CTP + H+ + H2O -> Ammonium + UTP in the cytosol. DCTP deaminase (EC 3.5.4.13), encoded by WP_005529683.
- Deoxycytidine [extracellular space] + H+ [extracellular space] -> Deoxycytidine [cytosol] + H+ [cytosol]. Deoxycytidine transport in via proton symport, no gene assigned.
- Deoxycytidine + H+ + H2O -> Deoxyuridine + Ammonium in the cytosol. Deoxycytidine deaminase (EC 3.5.4.5), encoded by WP_086891819 or WP_086892241.
- 2-Dehydro-3-deoxy-D-gluconate [extracellular space] + H+ [extracellular space] <-> 2-Dehydro-3-deoxy-D-gluconate [cytosol] + H+ [cytosol]. 2-dehydro-3-deoxy-D-gluconate transport via proton symport, reversible, no gene assigned.
- ATP + Deoxyguanosine -> ADP + DGMP + H+ in the cytosol. Deoxyguanosine kinase (EC 2.7.1.113, 2.7.1.145, 2.7.1.74), no gene assigned.
- 2,3-Dihydroxybenzoate + ATP + H+ -> (2,3-Dihydroxybenzoyl)adenylate + Diphosphate in the cytosol. 2,3-dihydroxybenzoate adenylate synthase (EC 2.7.7.58), no gene assigned.
- 3 (2,3-Dihydroxybenzoyl)adenylate + 3 L-seryl-AMP -> 6 AMP + Enterochelin + 9 H+ in the cytosol. Enterochelin synthase, encoded by WP_086891182.
- ATP [cytosol] + Enterochelin [cytosol] + H2O [cytosol] -> ADP [cytosol] + H+ [cytosol] + Phosphate [cytosol] + Enterochelin [periplasm]. Enterochelin transport2 via ABC system periplasm, encoded by WP_016459101 or WP_086890625.
- Enterochelin [periplasm] + H+ [periplasm] -> H+ [cytosol] + Enterochelin [extracellular space]. Enterochelin transport (secretion periplasm), no gene assigned.
- Dihydroneopterin -> Glycolaldehyde + 2 Amino 4 hydroxy 6 hydroxymethyl 7 8 dihydropteridine in the cytosol. Dihydroneopterin aldolase, no gene assigned.
- ATP + 2 Amino 4 hydroxy 6 hydroxymethyl 7 8 dihydropteridine -> AMP + H+ + 2 Amino 4 hydroxy 6 hydroxymethyl 7 8 dihydropteridine diphosphate in the cytosol. 2-amino-4-hydroxy-6-hydroxymethyldihydropteridine diphosphokinase, encoded by WP_086890702.
- 4-Aminobenzoate + 2 Amino 4 hydroxy 6 hydroxymethyl 7 8 dihydropteridine diphosphate -> Dihydropteroate + Diphosphate in the cytosol. Dihydropteroate synthase (EC 2.5.1.15), encoded by WP_086890700 or WP_086891633.
- (S)-Dihydroorotate + Ubiquinone-8 -> Orotate + Ubiquinol-8 in the cytosol. Dihydoorotic acid dehydrogenase (quinone8), encoded by WP_086891408.
- 2,5-Diamino-6-(ribosylamino)-4-(3H)-pyrimidinone 5'-phosphate + H+ + H2O -> 5-Amino-6-(5'-phosphoribosylamino)uracil + Ammonium in the cytosol. Diaminohydroxyphosphoribosylaminopryrimidine deaminase (25drapp) (EC 3.5.4.26), encoded by WP_086891452.
- 4,5-dihydroxy-2,3-pentanedione -> (2R,4S)-2-methyl-2,4-dihydroxydihydrofuran-3-one in the cytosol. 4,5-dihydroxy-2,3-pentanedione cyclization (spontaneous), spontaneous (no gene).
- H2O + (2R,4S)-2-methyl-2,4-dihydroxydihydrofuran-3-one -> (2R,4S)-2-methyl-2,3,3,4-tetrahydroxytetrahydrofuran in the cytosol. (2R,4S)-2-methyl-2,3,3,4-tetrahydroxytetrahydrofuran synthesis (spontaneous), spontaneous (no gene).
- ATP [cytosol] + H2O [cytosol] + Cys-Gly [extracellular space] -> ADP [cytosol] + Cys-Gly [cytosol] + H+ [cytosol] + Phosphate [cytosol]. Dipeptide transport via ABC system  cgly, encoded by WP_086891549.
- H+ [extracellular space] + D-Lactate [extracellular space] <-> H+ [cytosol] + D-Lactate [cytosol]. D lactate transport via proton symport, encoded by WP_086891586.
- H+ [periplasm] + D-Lactate [periplasm] <-> H+ [cytosol] + D-Lactate [cytosol]. D-lactate transport via proton symport (periplasm), encoded by WP_086891586.
- D-Lactate + Menaquinone 6 -> Pyruvate + Menaquinol 6 in the cytosol. LDH D1, encoded by WP_086891253.
- D-Lactate [extracellular space] <-> D-Lactate [periplasm]. D-lactate transport via diffusion (extracellular to periplasm), no gene assigned.
- ATP [cytosol] + H2O [cytosol] + Deoxyribose [extracellular space] -> ADP [cytosol] + H+ [cytosol] + Phosphate [cytosol] + Deoxyribose [cytosol]. Deoxyribose transport via ABC system, encoded by WP_086890816.
- ATP + Deoxyribose -> 2-Deoxy-D-ribose 5-phosphate + ADP + H+ in the cytosol. Deoxyribokinase (EC 2.7.1.15), no gene assigned.
- H+ [extracellular space] + D-Serine [extracellular space] <-> H+ [cytosol] + D-Serine [cytosol]. D-serine transport via proton symport, encoded by WP_086890785.
- Ethanolamine [extracellular space] <-> Ethanolamine [cytosol]. Ethanolamine transport via diffusion  extracellular, no gene assigned.
- ATP [cytosol] + CoA [cytosol] + H+ [periplasm] + Hexanoate (n-C6:0) [periplasm] -> AMP [cytosol] + H+ [cytosol] + Hexanoyl-CoA (n-C6:0CoA) [cytosol] + Diphosphate [cytosol]. Fatty-acid-CoA ligase (hexanoate transport via vectoral Co-A coupling), encoded by WP_086891565 or WP_086892149 or WP_086892152 or WP_086892198.
- H2O + Hexanoyl-CoA (n-C6:0CoA) -> CoA + H+ + Hexanoate (n-C6:0) in the cytosol. Fatty-acid-CoA thioesterase (hexanoate), no gene assigned.
- H+ [periplasm] + Hexanoate (n-C6:0) [periplasm] <-> H+ [cytosol] + Hexanoate (n-C6:0) [cytosol]. Hexanoate transport via proton symport, reversible (periplasm), no gene assigned.
- Butanoyl-CoA + FAD + H2O + NAD+ -> Acetoacetyl-CoA + FADH2 + H+ + NADH in the cytosol. Fatty acid oxidation (Butanoyl-CoA ), no gene assigned.
- Acetoacetyl-CoA + H+ + NADH <-> NAD+ + S 3 Hydroxybutyryl CoA in the cytosol. 3 hydroxyacyl CoA dehydrogenase  acetoacetyl CoA, encoded by WP_049146698 or WP_086891915.
- S 3 Hydroxybutyryl CoA <-> Crotonoyl-CoA + H2O in the cytosol. 3 hydroxyacyl CoA dehydratase  3 hydroxybutanoyl CoA, encoded by WP_049146700 or WP_049146705.
- H2O + Feruloyl-CoA -> Acetyl-CoA + Vanillin in the cytosol. Enoyl coa hydratasealdolase (EC 4.1.2.41), no gene assigned.
- H+ [periplasm] + Vanillin [periplasm] <-> H+ [cytosol] + Vanillin [cytosol]. Vanillinproton symport transport, encoded by WP_086890867.
- ATP [cytosol] + H2O [cytosol] + Fe2+ [extracellular space] -> ADP [cytosol] + Fe2+ [cytosol] + H+ [cytosol] + Phosphate [cytosol]. Iron (II) transport via ABC system, encoded by WP_086891433 or WP_086891670 or WP_086892005 or (WP_070420718 and WP_086892157).
- ATP [cytosol] + H2O [cytosol] + Fe3+ [extracellular space] -> ADP [cytosol] + Fe3+ [cytosol] + H+ [cytosol] + Phosphate [cytosol]. Iron (III) transport via ABC system (EC 3.6.3.30), encoded by WP_086890394 or WP_086890395 or WP_086890892 or WP_086891433 or WP_086892112 or (WP_070420718 and WP_086892157) or (WP_086890394 and WP_086890395) or (WP_086890395 and WP_086890892) or (WP_086890395 and WP_086891433) or (WP_086890395 and WP_086892112).
- ATP [cytosol] + H2O [cytosol] + Fe3+ [periplasm] -> ADP [cytosol] + Fe3+ [cytosol] + H+ [cytosol] + Phosphate [cytosol]. Iron (III) transport via ABC system (periplasm to cytoplasm) (EC 3.6.3.30), encoded by WP_086891433.
- GTP [cytosol] + H2O [cytosol] + Fe3+ [periplasm] -> Fe3+ [cytosol] + GDP [cytosol] + H+ [cytosol] + Phosphate [cytosol]. Iron (III) transport via ABC system (GTP) (periplasm), encoded by WP_086890941.
- Fe3+ [extracellular space] -> Fe3+ [cytosol]. Ferric iron uptake, plasma membrane, encoded by WP_086892404.
- ATP [cytosol] + H2O [cytosol] + 2 Citrate [extracellular space] + Fe3+ [extracellular space] -> ADP [cytosol] + 2 Citrate [cytosol] + Fe3+ [cytosol] + H+ [cytosol] + Phosphate [cytosol]. Iron  III  dicitrate transport via ABC system, encoded by WP_086890892 or WP_157420720 or (WP_086890633 and WP_086891980) or (WP_086890892 and WP_157420720).
- Fe-enterobactin [extracellular space] + H+ [periplasm] -> H+ [cytosol] + Fe-enterobactin [periplasm]. Fe-enterobactin transport via ton system (extracellular), no gene assigned.
- ATP [cytosol] + H2O [cytosol] + Fe-enterobactin [periplasm] -> ADP [cytosol] + Fe-enterobactin [cytosol] + H+ [cytosol] + Phosphate [cytosol]. Fe-enterobactin transport via ABC system (periplasm) (EC 3.6.3.34), encoded by WP_086891982 or (WP_086890634 and WP_086891980 and WP_086891982).
- 2 Fe-enterobactin + Reduced FMN -> 2 Enterochelin + 2 Fe2+ + FMN + 2 H+ in the cytosol. Fe-enterobactin reduction (Fe(III)-unloading), no gene assigned.
- Ferulate [extracellular space] <-> Ferulate [periplasm]. Ferulate transport via diffusion  extracellular to periplasm, no gene assigned.
- Ferulate [periplasm] <-> Ferulate [cytosol]. Ferulate transport via diffusion   periplasm, no gene assigned.
- H+ [extracellular space] + Folate [extracellular space] <-> H+ [cytosol] + Folate [cytosol]. Folate transport via proton simport, no gene assigned.
- H2O + Formamide -> Formate + Ammonium in the cytosol. FORAMD (EC 3.5.1.49), no gene assigned.
- D-Fructose [extracellular space] <-> D-Fructose [periplasm]. D-fructose transport via diffusion (extracellular to periplasm), no gene assigned.
- Fumarate [extracellular space] + 2 H+ [extracellular space] -> Fumarate [cytosol] + 2 H+ [cytosol]. Fumarate transport via proton symport (2 H), encoded by WP_086890488.
- Fumarate [extracellular space] + 3 H+ [extracellular space] -> Fumarate [cytosol] + 3 H+ [cytosol]. Fumarate transport via proton symport (3 H), encoded by WP_086891357.
- Fumarate [extracellular space] <-> Fumarate [periplasm]. Fumarate transport via diffusion (extracellular to periplasm), no gene assigned.
- Fumarate [periplasm] + 2 H+ [periplasm] -> Fumarate [cytosol] + 2 H+ [cytosol]. Fumarate transport via proton symport (2 H) (periplasm), encoded by WP_086890488.
- Fumarate [periplasm] + 3 H+ [periplasm] -> Fumarate [cytosol] + 3 H+ [cytosol]. Fumarate transport via proton symport (3 H) (periplasm), encoded by WP_086891357 or WP_086891400.
- L-Glutamate 5-phosphate + H+ + NADH -> L-Glutamate 5-semialdehyde + NAD+ + Phosphate in the cytosol. Glutamate 5 semialdehyde dehydrogenase (EC 1.2.1.41), encoded by WP_086890893.
- ATP [cytosol] + H2O [cytosol] + D-Galactose [extracellular space] -> ADP [cytosol] + D-Galactose [cytosol] + H+ [cytosol] + Phosphate [cytosol]. D-galactose transport via ABC system (EC 3.6.3.17), encoded by WP_086890815.
- ATP + D-Galactose <-> ADP + Alpha-D-Galactose 1-phosphate + H+ in the cytosol. Galactokinase (EC 2.7.1.6), encoded by WP_086891923.
- Beta D-Galactose [extracellular space] <-> Beta D-Galactose [periplasm]. Beta D-galactose transport via diffusion (extracellular to periplasm), no gene assigned.
- Beta D-Galactose -> D-Galactose in the periplasm. Aldose-1-epimerase (EC 5.1.3.3), encoded by WP_005328806.
- ATP [cytosol] + H2O [cytosol] + D-Galactose [periplasm] -> ADP [cytosol] + D-Galactose [cytosol] + H+ [cytosol] + Phosphate [cytosol]. D-galactose transport via ABC system (periplasm) (EC 3.6.3.17), encoded by WP_086890815.
- D-Galactose [periplasm] + H+ [periplasm] -> D-Galactose [cytosol] + H+ [cytosol]. D-galactose transport in via proton symport (periplasm), encoded by WP_086892349.
- D-Galactose [extracellular space] + H+ [extracellular space] -> D-Galactose [cytosol] + H+ [cytosol]. D galactose transport in via proton symport, encoded by WP_086892349.
- ATP + GDP -> AMP + Guanosine 3',5'-bis(diphosphate) in the cytosol. GDP diphosphokinase (EC 2.7.6.5), encoded by WP_086891487.
- Guanosine 3'-diphosphate 5'-triphosphate + H2O -> GTP + Diphosphate + H+ in the cytosol. Guanosine 3'-diphosphate 5'-triphosphate 3'-diphosphatase (EC 3.1.7.2), encoded by WP_086891487.
- ATP [cytosol] + H2O [cytosol] + D-Glucose [extracellular space] -> ADP [cytosol] + D-Glucose [cytosol] + H+ [cytosol] + Phosphate [cytosol]. D-glucose transport via ABC system (EC 3.6.3.17), encoded by WP_086891935 and WP_086891937 and WP_086891938.
- H+ [extracellular space] + D Gluconate [extracellular space] -> H+ [cytosol] + D Gluconate [cytosol]. D gluconate transport via proton symport, encoded by WP_086892471.
- ATP + D Gluconate -> 6-Phospho-D-gluconate + ADP + H+ in the cytosol. Gluconokinase (EC 2.7.1.12), no gene assigned.
- D-Gluconate [extracellular space] <-> D-Gluconate [periplasm]. D-gluconate transport via diffusion (extracellular to periplasm), no gene assigned.
- ADPglucose + 31 H+ -> ADP + Glycogen in the cytosol. Glycogen synthase (ADPGlc) (EC 2.4.1.21), no gene assigned.
- Glycogen + 10 H+ -> Branching glycogen in the cytosol. 1,4-alpha-glucan branching enzyme (glycogen -> bglycogen) (EC 2.4.1.18), encoded by WP_086891548.
- Branching glycogen + Phosphate -> D-Glucose 1-phosphate + 42 H+ in the cytosol. Glycogen phosphorylase (EC 2.4.1.1), encoded by WP_086891111.
- Branching glycogen -> Glycogen + 10 H+ in the cytosol. Glycogen debranching enzyme (bglycogen -> glycogen) (EC 2.4.1.18), encoded by WP_086892377.
- Glycogen + Phosphate -> D-Glucose 1-phosphate + 32 H+ in the cytosol. Glycogen phosphorylase, encoded by WP_086891111 or WP_086891548.
- D-Glucose [extracellular space] + H+ [extracellular space] -> D-Glucose [cytosol] + H+ [cytosol]. D-glucose transport in via proton symport, encoded by WP_086892349.
- D-Glucose [extracellular space] <-> D-Glucose [periplasm]. Glucose transport via diffusion (extracellular to periplasm), no gene assigned.
- ATP [cytosol] + H2O [cytosol] + D-Glucose [periplasm] -> ADP [cytosol] + D-Glucose [cytosol] + H+ [cytosol] + Phosphate [cytosol]. D-glucose transport via ABC system (periplasm) (EC 3.6.3.17), encoded by WP_086890815.
- D-Glucose [periplasm] + H+ [periplasm] -> D-Glucose [cytosol] + H+ [cytosol]. D-glucose transport in via proton symport (periplasm), encoded by WP_086892349.
- ATP [cytosol] + H2O [cytosol] + L-Glutamine [extracellular space] -> ADP [cytosol] + L-Glutamine [cytosol] + H+ [cytosol] + Phosphate [cytosol]. L-glutamine transport via ABC system (EC 3.6.3.21), encoded by (WP_086891204 and WP_086891316) or (WP_086891316 and WP_086891318) or (WP_049145056 and WP_066486577 and WP_086891204 and WP_157420679).
- ATP [cytosol] + H2O [cytosol] + L-Glutamate [extracellular space] -> ADP [cytosol] + L-Glutamate [cytosol] + H+ [cytosol] + Phosphate [cytosol]. L-glutamate transport via ABC system (EC 3.6.3.21), encoded by (WP_049145056 and WP_086891204) or (WP_086891316 and WP_086891317).
- ATP [cytosol] + H2O [cytosol] + L-Glutamate [periplasm] -> ADP [cytosol] + L-Glutamate [cytosol] + H+ [cytosol] + Phosphate [cytosol]. L-glutamate transport via ABC system (periplasm) (EC 3.6.3.21), encoded by WP_049145056 or WP_086891204 or (WP_049145056 and WP_086891204) or (WP_086891204 and WP_086892306).
- L-Glutamate [extracellular space] + Sodium [extracellular space] -> L-Glutamate [cytosol] + Sodium [cytosol]. Na+/glutamate symport, encoded by WP_086892335.